trans-Anhydromevalonate 5-phosphate
KEGG compound C22453
Also called: trans-Anhydromevalonate phosphate; tAHMP; (2E)-3-Methyl-5-phosphooxypent-2-enoate

## Properties
- Formula: C6H11O6P
- Exact mass: 210.0293
- Mol weight: 210.1217

## Reactions
- (R)-5-Phosphomevalonate <=> trans-Anhydromevalonate 5-phosphate + H2O (R12894, EC 4.2.1.182)
- trans-Anhydromevalonate 5-phosphate <=> Isopentenyl phosphate + CO2 (R12895, EC 4.1.1.126)

## Pathways
- Terpenoid backbone biosynthesis (map00900)
- Metabolic pathways (map01100)
- Biosynthesis of secondary metabolites (map01110)

## Modules
- C5 isoprenoid biosynthesis, mevalonate pathway, archaea (M00849)
